Remiprostol (USAN/INN)
KEGG drug D05715

Properties
  Formula: C25H36O5
  Exact mass: 416.2563
  Mol weight: 416.55

Efficacy
  Anti-ulcerative

Comment
  Prostaglandin derivative

Cross-references
  CAS: 110845-89-1
  PubChem: 47207376
  LigandBox: D05715
  NIKKAJI: J561.976I
